Drug: Roxadustat (JAN/USAN/INN)
KEGG drug D10593
Also called: Evrenzo (TN)

Properties
* Formula: C19H16N2O5
* Exact mass: 352.1059
* Mol weight: 352.34

Efficacy
* Anti-anemic, Prolyl hydroxylase inhibitor

Targets
* EGLN (HPH)

Pathways of the targets
* HIF-1 signaling pathway (hsa04066)

Metabolism
* Enzyme: CYP2C8, UGT1A9
* Transporter: ABCG2, SLCO1B1, SLC22A6, SLC22A8

Interactions
* Transporter inhibition: ABCG2, SLCO1B1

Class
* Metabolizing enzyme substrate
* DG02918  CYP2C8 substrate
* DG02924  UGT substrate
* DG03188  UGT1A9 substrate
* Transporter substrate
* DG01913  ABCG2 substrate
* DG02859  SLC22A6 substrate
* DG02860  SLC22A8 substrate
* DG02856  SLCO1B1 substrate
* Transporter inhibitor
* DG02862  ABCG2 inhibitor
* DG02865  SLCO1B1 inhibitor

Classification
* Anatomical Therapeutic Chemical (ATC) classification > B BLOOD AND BLOOD FORMING ORGANS > B03 ANTIANEMIC PREPARATIONS > B03X OTHER ANTIANEMIC PREPARATIONS > B03XA Other antianemic preparations > B03XA05 Roxadustat
* Therapeutic category of drugs in Japan > 3  Agents affecting metabolism > 39  Other agents affecting metabolism > 399  Miscellaneous > 3999  Others
* Drug groups > Metabolizing enzyme substrate > DG02918  CYP2C8 substrate
* Drug groups > Metabolizing enzyme substrate > DG02924  UGT substrate > DG03188  UGT1A9 substrate
* Drug groups > Transporter substrate > DG01913  ABCG2 substrate
* Drug groups > Transporter substrate > DG02859  SLC22A6 substrate
* Drug groups > Transporter substrate > DG02860  SLC22A8 substrate
* Drug groups > Transporter substrate > DG02856  SLCO1B1 substrate
* Drug groups > Transporter inhibitor > DG02862  ABCG2 inhibitor
* Drug groups > Transporter inhibitor > DG02865  SLCO1B1 inhibitor
* Target-based classification of drugs > Enzymes > Oxidoreductases (EC1) > HIF hydroxylase > EGLN (HPH)
* New drug approvals in Europe [br08329.html] > European public assessment reports (EPAR) authorised medicine
* New drug approvals in Japan [br08318.html] > Drugs with new active ingredients
* New drug approvals in the USA, Europe and Japan [br08328.html] > Approval dates by FDA, EMA and PMDA
* Drug metabolizing enzymes and transporters [br08309.html] > Drug metabolizing enzymes
* Drug metabolizing enzymes and transporters [br08309.html] > Drug transporters

Comment
* Treatment of anemia
* Therapeutic category: 3999
* ATC code: B03XA05
* Product: D10593<JP>

Cross-references
* CAS: 808118-40-3
* PubChem: 254741555
* PDB-CCD: 8HO[PDBj]
